(2S,3S)-3-hydroxy-2-methylbutanoyl-CoA:NAD+ oxidoreductase
KEGG reaction R04203

[Equation]
(2S,3S)-3-Hydroxy-2-methylbutanoyl-CoA + NAD+ <=> 2-Methylacetoacetyl-CoA + NADH + H+

[Compounds]
- NAD+ (C00003, C21H28N7O14P2)
- NADH (C00004, C21H29N7O14P2)
- H+ (C00080, H)
- 2-Methylacetoacetyl-CoA (C03344, C26H42N7O18P3S)
- (2S,3S)-3-Hydroxy-2-methylbutanoyl-CoA (C04405, C26H44N7O18P3S)

[Substrate-product pairs]
- NAD+ / NADH (RC00001)
- 2-Methylacetoacetyl-CoA / (2S,3S)-3-Hydroxy-2-methylbutanoyl-CoA (RC00525)

[Pathways]
- Valine, leucine and isoleucine degradation (map00280)
- Metabolic pathways (map01100)
- Biosynthesis of secondary metabolites (map01110)

[Enzymes]
- 3-hydroxy-2-methylbutyryl-CoA dehydrogenase (EC 1.1.1.178)
- 3-hydroxyacyl-CoA dehydrogenase (EC 1.1.1.35)

[Orthologs]
- 3-hydroxyacyl-CoA dehydrogenase (HADH, K00022): human HADH
- 3-hydroxyacyl-CoA dehydrogenase / enoyl-CoA hydratase / 3-hydroxybutyryl-CoA epimerase (fadJ, K01782): E. coli fadJ
- 3-hydroxyacyl-CoA dehydrogenase / enoyl-CoA hydratase / 3-hydroxybutyryl-CoA epimerase / enoyl-CoA isomerase (fadB, K01825): E. coli fadB
- enoyl-CoA hydratase / 3-hydroxyacyl-CoA dehydrogenase / 3,2-trans-enoyl-CoA isomerase (EHHADH, K07514): human EHHADH
- 3-hydroxyacyl-CoA dehydrogenase / 3-hydroxy-2-methylbutyryl-CoA dehydrogenase (HSD17B10, K08683): human HSD17B10

[Cross-references]
- RHEA: 13284
